Pathway figure: Hippo pathway in Drosophila
Paper: The HIPPO pathway in gynecological malignancies. Dongying Wang, et al. Am J Cancer Res. 2020;10(2):610-629. PMC7061741, Figure 1
Possible Drosophila melanogaster genes, matched automatically to the figure's text: fi, ed, lft, ds, Mad, tsh, aPKC, fj, hth, sd, Mer, kibra, yki, mats, par-6, sdt, crb, cr-b

Caption: Schematic diagram of the Hippo pathway in Drosophila. Cells are shown with a blue outline, upstream regulatory proteins are shown in green/gray, intermediate core kinases are shown in yellow and downstream transcriptional proteins are shown in red, with sharp arrows and blunt arrows indicating activation and inhibition interactions, respectively. Continuous lines indicate direct communication, while dashed lines indicate indirect communication. Abbreviations: AJ, adherens junctions; BJ, basolateral junctions; Fj, four-jointed box protein 1; Ds, Dachsous; Ed, echinoid; Ft, FAT; Dco, Discs overgrown; aPKC, atypical protein kinase C; Ljl, Lethal giant larvae; Rassf, Ras-associated factor; PP2A, protein phosphatase 2A; Ex, Expanded; Crb, Crumbs; Mer, Merlin; dJub, Drosophila Ajuba; Sdt, Stardust; Sd, Scalloped; Tsh, Teashirt; Hth, Homothorax.
